NPY1R (neuropeptide Y receptor Y1)
Signalling relations curated in SPIKE. Organism: Homo sapiens.

Member of: Rhodopsin-beta (family)
Interacts with: LSM7 (Y2H) [PMID 17145710]; NPY (IP) [PMID 16189514]